# hsa-miR-4485-3p
Organism: Homo sapiens
Identifier: MIMAT0019019

Regulation collected from pathway and interaction resources:
1. NFKB1 (Nuclear factor NF-kappa-B p105 subunit) represses transcription of hsa-miR-4485-3p [TransmiR; PMID 24418602]